phosphine
Rattus norvegicus, Comparative Toxicogenomics Database, MeSH C044646

Phosphine results in increased expression of mRNA:
- Abcb10, AGTR1, Bmpr1a, Ciao2b, Cp, Ccn2, Epas1, Hmox1, Hscb, Jun, Lyrm4, Nos3, Serpine1, Slc25a37, Smad4, Socs1, Socs3, Src, Tfrc (PMID 34427094)

Phosphine affects the expression of mRNA:
- Bmp6, Cbl, Epor, Ireb2, Pcbp1, Pdk1 (PMID 34427094)

Phosphine results in decreased expression of mRNA:
- Aplnr, Grb2, Jak2, Stat5a, Twsg1 (PMID 34427094)
